Crhr2
Organism: Rattus norvegicus
Protein name: Corticotropin-releasing hormone receptor 2

Ligands in cell-cell communication lists:
- Crh (Corticotropin-releasing hormone): listed by ConnectomeDB2025; inferred from the human pair; PMID 11123370, 15450949, 8536644
- Slc50a1 (Sugar transporter SWEET1): listed by ConnectomeDB2025; inferred from the human pair; PMID 11329063
- Ucn (Urocortin): listed by ConnectomeDB2025; PMID 11123370, 11416224, 15450949, 8612563, 9423932
- Ucn2 (Urocortin-2): listed by ConnectomeDB2025; inferred from the human pair; PMID 11226328, 11329063, 11416224, 15450949
- Ucn3: listed by ConnectomeDB2025; inferred from the human pair; PMID 11416224, 15450949